KSHV E3 ubiquitin-protein ligase MIR1
KEGG ortholog K21665
Symbol: MIR1, K3
EC: 2.3.2.36

## Pathways
Kaposi sarcoma-associated herpesvirus infection (map05167)
Viral carcinogenesis (map05203)

## Networks
Kaposi sarcoma-associated herpesvirus (KSHV) (nt06164)
MHC presentation (cancer) (nt06229)
KSHV MIR1/2 to antigen processing and presentation by MHC class I molecules (N00184)

## Functional classification
KEGG Orthology (KO) > Brite Hierarchies > Viral protein families > Viral proteins
Enzymes > 2. Transferases > 2.3  Acyltransferases > 2.3.2  Aminoacyltransferases > 2.3.2.36  RING-type E3 ubiquitin transferase (cysteine targeting)
Viral proteins > dsDNA viruses > Kaposi's sarcoma-associated herpesvirus (Human herpesvirus 8)

## References
Rimessi P et al. Transcription pattern of human herpesvirus 8 open reading frame K3 in primary effusion lymphoma and Kaposi's sarcoma. J Virol 75:7161-74 (2001) PMID:11435597
